a guanylyl-uridine-RNA = a 3'-end 2',3'-cyclophospho-GMP-RNA + a 5'-end dephospho-uridine-RNA
Rhea reaction RHEA:81323

Left side:
- a guanylyl-uridine-RNA: GENERIC:19659; reactive part guanylyl-uridine residue (CHEBI:231850)
Right side:
- a 3'-end 2',3'-cyclophospho-GMP-RNA: GENERIC:19658; reactive part 3'-end 2',3'-cyclophospho-GMP residue (CHEBI:231849)
- a 5'-end dephospho-uridine-RNA: GENERIC:17356; reactive part 5'-dephospho-uridine residue (CHEBI:173224)
Reaction SMILES (left to right): *O[C@H]1[C@@H](O)[C@H](N2C=CC(=O)NC2=O)O[C@@H]1COP(=O)([O-])O[C@H]1[C@@H](O)[C@H](N2/C=N\C3=C2N=C(N)NC3=O)O[C@@H]1COP(*)(=O)[O-]>>*P(=O)([O-])OC[C@H]1O[C@@H](N2/C=N\C3=C2N=C(N)NC3=O)[C@@H]2OP(=O)([O-])O[C@@H]21.*O[C@H]1[C@@H](O)[C@H](N2C=CC(=O)NC2=O)O[C@@H]1CO
Status: approved, chemically balanced.
Specific form of: ribonucleotidyl-uridine-RNA = a 5'-end dephospho-uridine-RNA + a 3'-end 2',3'-cyclophospho-ribonucleotide-RNA (RHEA:67792)

Enzymes curated in Swiss-Prot (5 proteins, 4 organisms):
- Homo sapiens (Human): RNASET2, Ribonuclease T2 (O00584; physiological direction left-to-right; experimental; PMID:38697119)
- Danio rerio (Zebrafish) (Brachydanio rerio): rnaset2, Ribonuclease T2 (B8XY56; physiological direction left-to-right; by similarity)
- Mus musculus (Mouse): Rnaset2a, Ribonuclease T2-A (C0HKG5; physiological direction left-to-right; by similarity); Rnaset2b, Ribonuclease T2-B (C0HKG6; physiological direction left-to-right; by similarity)
- Sus scrofa (Pig): RNASET2, Ribonuclease T2 (Q7M329; physiological direction left-to-right; by similarity)

Literature: PMID:38697119, PMID:31778653
